YLR297W (SGD:S000004288)
GO-CAM causal activity model. Organism: Saccharomyces cerevisiae S288C.

Annotated activities:
- YLR297W has no recorded biological process [GO_REF:0000015]
- YLR297W has no recorded molecular function [GO_REF:0000015]
Other statements:
- YLR297W (located in cytoplasm) [PMID 22842922]
- YLR297W (located in fungal-type vacuole membrane) [PMID 22842922]
- YLR297W (located in fungal-type vacuole) [PMID 14562095]
- YLR297W (located in nucleus) [PMID 22842922]